HDAC3 (histone deacetylase 3)
Signalling relations curated in SPIKE. Organism: Homo sapiens.

- Member of: SMRT-HDAC3 (complex); NCOR-HDAC3 (complex); HDACs (family)
- Upstream: PP4 inhibits (-) HDAC3 by dephosphorylation [Zhang 2005, PMID 15805470]
- Upstream: CK2 activates (+) HDAC3 by phosphorylation [Zhang 2005, PMID 15805470]
- Upstream: NCOR2 activates (+) HDAC3 by physical interaction [Karagianni 2007, PMID 17694085]
- Upstream: NCOR1 activates (+) HDAC3 by physical interaction [Karagianni 2007, PMID 17694085]
- Upstream: AKAP8 activates (+) HDAC3 by physical interaction [Li 2006, PMID 16980585]
- Downstream: HDAC3 activates (+) the regulation of STAT3 by TRIM28 by mrna stability, acting on TRIM28 [Tsuruma 2008, PMID 18037959]
- Downstream: HDAC3 inhibits (-) H3 by deacetylation, acting on H3C7 [Villanueva 2006, PMID 16865259] [Goodarzi 2009, PMID 19442252]
- Downstream: HDAC3 inhibits (-) H4 by dephosphorylation, acting on H4C15 [Karagianni 2007, PMID 17694085]
- Downstream: HDAC3 inhibits (-) CDKN1A by transcription regulation [Wilson 2006, PMID 16533812]
- Downstream: HDAC3 inhibits (-) RELA by deacetylation [Chen Lf 2001, PMID 11533489]
- Downstream: HDAC3 inhibits (-) CREBBP by indirect. Deacetylation pf target genes of CREBBP-NFE2L2 (NRF2). The hipoacetylation mediates
silencing of the corresponding NRF2 targeting genes [Liu 2008, PMID 18241676]
- Downstream: HDAC3 inhibits (-) MAFK by indirect. Deacetylation pf target genes of CREBBP-NFE2L2 (NRF2). The hipoacetylation mediates
silencing of the corresponding NRF2 targeting genes [Liu 2008, PMID 18241676]
- Interacts with: ARID4A (IP) [PMID 10490602]; GFI1 (IP) [PMID 12874834]; BCL11B (IP) [PMID 17245431]; PHB2 (Y2H) [PMID 17145710]; BRMS1 (Y2H) [PMID 17145710]; PIAS2 (IP) [PMID 16189514]; NR2E3 (IP) [PMID 17255935]; USP15 (Y2H) [PMID 17145710]; CCT5 (IP) [PMID 16189514]; HDAC9 [PMID 12590135, 15194749]; NCOR1 (IP) [PMID 11013263, 16713569]; PCIF1 (IP) [PMID 17126328]; BAG1 (IP) [PMID 19595997]; MOB1A (Y2H) [PMID 17145710]; HIF1AN (IP) [PMID 16189514]; TNFRSF14 (IP) [PMID 16189514]; PML (IP) [PMID 16189514]; MBD1 (Y2H) [PMID 16432238, 17145710]; PPARG (IP) [PMID 12479814, 16189514]; GATA2 (IP) [PMID 16189514]; RELA (IP) [PMID 11533489, 16189514]; RARA [PMID 12943985]; RB1 (IP) [PMID 16189514]; RBBP4 (IP) [PMID 16189514]; RBBP7 (IP) [PMID 17255935]
- Interacts with: PROX1 (IP) [PMID 18948102]; MAPK11 (IP) [PMID 16189514]; MAFK (IP) [PMID 18241676]; NRIP1 (IP) [PMID 17053781]; HSPA4 (IP) [PMID 16713569]; HSPA8 (IP) [PMID 16189514]; GFI1B (IP) [PMID 12874834]; THAP11 [PMID 18585351]; HDAC7 (IP) [PMID 16189514]; HDAC10 (Y2H) [PMID 17145710]; SF3B1 (Y2H) [PMID 17145710, 17353931]; ZNF148 [PMID 19583777]; ZBTB16 [PMID 15467736]; YY1 (IP) [PMID 16189514]; HDAC1 (IP) [PMID 16189514]; RUNX1T1 (IP) [PMID 12874834, 16713569]; GTF2IRD1 (IP) [PMID 16189514]; DHX30 (IP) [PMID 17255935]